L-leucine biosynthesis in Salinibacter ruber (strain M8)

Class: Amino-acid biosynthesis

Sub-pathway: L-leucine from 3-methyl-2-oxobutanoate
Step 1 of 4: 2-isopropylmalate synthase, gene leuA (SRM_02370), UniProt D5HB86, EC 2.3.3.13
  3-methyl-2-oxobutanoate + acetyl-CoA + H2O = (2S)-2-isopropylmalate + CoA + H(+) [RHEA:21524]
  Cofactors: Mn(2+)
  Location: Cytoplasm
  Evidence for the pathway: by sequence model
